Reaction: Pyruvate + H2O + Ferricytochrome b1 <-> CO2 + Acetate + Ferrocytochrome b1 (SABIO-RK)